Protective effects and functional mechanisms of Lactobacillus gasseri SBT2055 against oxidative stress
Protective effects and functional mechanisms of Lactobacillus gasseri SBT2055 against oxidative stress. Eiji Kobatake, et al. PLoS One. 2017;12(5):e0177106. PMC5426657, F7

LG2055 induces the activation of JNK signaling and the subsequent Nrf2-ARE signaling pathway. Then induced expression of the antioxidant molecules enhances the antioxidant response.

Candidate Homo sapiens genes, from OCR of the figure and alias matching: NQO1, GCLC, HMOX1
